GREB1L: innate immunity interactions
Curated in InnateDB. Organism: Homo sapiens.

GREB1L interacts with CREB1 (physical association; GREB1L dna). chromatin immunoprecipitation array, lymphocyte, chronic myeloid leukemia cell line, PMID 18160048